Organism: Homo sapiens
Source: CORUM
Cell line: HEK293 cells
Purification: anti tag coimmunoprecipitation; electrophoretic mobility shift assay
Reference: PMID 17761950

Subunits (2):
- EP300 (EP300 lysine acetyltransferase): Histone acetyltransferase p300
- RXRA (retinoid X receptor alpha): Retinoic acid receptor RXR-alpha

Complex: EP300-RXRA complex
Interaction between EP300 and RXRA is decreased by 9-cis retinoic acid. NR4A1 competes with EP300 for interaction with RXRA and thereby attenuates EP300 mediated acetylation of RXRA.
Synonyms: P300-NR2B1 complex
Functions: nucleus; regulation of DNA-templated transcription; cellular response to hormone stimulus; cellular response to retinoic acid
Drugs: Using HEK293 cells, it was shown that the interaction between EP300 and RXRA is decreased by 9-cis retinoic acid (PMID: 17761950).
